PTK2B (Homo sapiens): relations recorded in INOH
These relations were computed from reaction records, so a cited paper may support only one of the underlying steps. Where INOH names a whole class, such as kinases, every member is listed, tested or not.

PTK2B changes the state of AKT1 [PMID 13678960, 15996891, 16168102, 16303314]; AKT2 [PMID 13678960, 15996891, 16303314]; AKT3 [PMID 13678960, 15996891, 16303314].
PTK2B controls phosphorylation of AKT1 [PMID 15996891, 16303314]; AKT2 [PMID 15996891, 16303314]; AKT3 [PMID 15996891, 16303314].